Organism: Homo sapiens

Receptors in cell-cell communication lists:
CCR8 (C-C chemokine receptor type 8): listed by Kirouac 2010

Ligand: CCL1 (I-309)